A KEGG ortholog group

## Reactions catalysed
- 2 Acyl-CoA + H2O <=> (R)-2-Alkyl-3-oxoalkanoate + 2 CoA (R11958)

The ortholog described above: acyl-CoA:acyl-CoA alkyltransferase
KEGG ortholog K22317
Symbol: oleA
EC: 2.3.3.20
